Pathway: dimethylallyl diphosphate biosynthesis
Organism: Citrobacter koseri (strain ATCC BAA-895 / CDC 4225-83 / SGSC4696)

Class: Isoprenoid biosynthesis

Sub-pathway: dimethylallyl diphosphate from (2E)-4-hydroxy-3-methylbutenyl diphosphate
Step 1 of 1: 4-hydroxy-3-methylbut-2-enyl diphosphate reductase, gene ispH (CKO_03363), UniProt A8ALT3, EC 1.17.7.4
  isopentenyl diphosphate + 2 oxidized [2Fe-2S]-[ferredoxin] + H2O = (2E)-4-hydroxy-3-methylbut-2-enyl diphosphate + 2 reduced [2Fe-2S]-[ferredoxin] + 2 H(+) [RHEA:24488]
  dimethylallyl diphosphate + 2 oxidized [2Fe-2S]-[ferredoxin] + H2O = (2E)-4-hydroxy-3-methylbut-2-enyl diphosphate + 2 reduced [2Fe-2S]-[ferredoxin] + 2 H(+) [RHEA:24825]
  Cofactors: [4Fe-4S] cluster
  Function: Catalyzes the conversion of 1-hydroxy-2-methyl-2-(E)-butenyl 4-diphosphate (HMBPP) into a mixture of isopentenyl diphosphate (IPP) and dimethylallyl diphosphate (DMAPP). Acts in the terminal step of the DOXP/MEP pathway for isoprenoid precursor biosynthesis.
  Evidence for the pathway: by sequence model

Sub-pathway: dimethylallyl diphosphate from isopentenyl diphosphate
Step 1 of 1: Isopentenyl-diphosphate Delta-isomerase, gene idi (CKO_04250), UniProt A8AP95, EC 5.3.3.2
  isopentenyl diphosphate = dimethylallyl diphosphate [RHEA:23284]
  Cofactors: Mg(2+), Mn(2+)
  Location: Cytoplasm
  Function: Catalyzes the 1,3-allylic rearrangement of the homoallylic substrate isopentenyl (IPP) to its highly electrophilic allylic isomer, dimethylallyl diphosphate (DMAPP).
  Evidence for the pathway: by sequence model
